Target: GOLGA6B
Organism: Homo sapiens
Identifier: A6NDN3
Protein name: Golgin subfamily A member 6B

Regulation collected from pathway and interaction resources:
- hsa-miR-23a-3p targets the mRNA of GOLGA6B [miRTarBase; PMID 37372085]

Intercellular roles and location: intracellular